Pathway: AMP biosynthesis via de novo pathway
Organism: Zymomonas mobilis subsp. mobilis (strain ATCC 31821 / ZM4 / CP4)

Class: Purine metabolism

Sub-pathway: AMP from IMP
Step 1 of 2: Adenylosuccinate synthetase, gene purA (ZMO1687), UniProt Q5NLU9, EC 6.3.4.4
  IMP + L-aspartate + GTP = N(6)-(1,2-dicarboxyethyl)-AMP + GDP + phosphate + 2 H(+) [RHEA:15753]
  Cofactors: Mg(2+)
  Location: Cytoplasm
  Function: Plays an important role in the de novo pathway of purine nucleotide biosynthesis. Catalyzes the first committed step in the biosynthesis of AMP from IMP.
  Evidence for the pathway: by sequence model
